ARG1 deficiency in urea cycle
KEGG network element N00594, Homo sapiens
Type: Variant

[Definition]
NH3 -- CPS1 >> OTC >> ASS1 >> ASL >> ARG1*

[Steps]
(1) NH3 (Ammonia) is processed by CPS1, then OTC, then ASS1, then ASL.
(2) The mutant ARG1* fails to act on the product of ASL.

[Variants]
383v1 (ARG1*)  ARG1 deficiency

[Metabolites]
Ammonia (C00014)

[Genes]
CPS1; carbamoyl-phosphate synthase 1 (GeneID 1373)
OTC; ornithine carbamoyltransferase (GeneID 5009)
ASS1; argininosuccinate synthase 1 (GeneID 445)
ASL; argininosuccinate lyase (GeneID 435)
ARG1; arginase 1 (GeneID 383)

[Network maps]
Urea cycle (nt06010)

[Diseases]
Primary hyperammonemic disorders (Urea cycle disorders) (H01398)
Hyperargininemia (H00186)

[References]
Uchino T et al. Three novel mutations in the liver-type arginase gene in three unrelated Japanese patients with argininemia. Am J Hum Genet 51:1406-12 (1992) PMID:1463019
